ATP13A5-AS1 (Homo sapiens): relations recorded in Comparative Toxicogenomics Database

ATP13A5-AS1 is affected by 2-palmitoylglycerol [PMID 37199045].